Organism: Pseudomonas aeruginosa (strain ATCC 15692 / DSM 22644 / CIP 104116 / JCM 14847 / LMG 12228 / 1C / PRS 101 / PAO1)

Member: Thymidylate synthase, gene thyA (PA0342), UniProt Q9I6F1, EC 2.1.1.45
  dUMP + (6R)-5,10-methylene-5,6,7,8-tetrahydrofolate = 7,8-dihydrofolate + dTMP [RHEA:12104]
  Location: Cytoplasm
  Function: Catalyzes the reductive methylation of 2'-deoxyuridine-5'-monophosphate (dUMP) to 2'-deoxythymidine-5'-monophosphate (dTMP) while utilizing 5,10-methylenetetrahydrofolate (mTHF) as the methyl donor and reductant in the reaction, yielding dihydrofolate (DHF) as a by-product. This enzymatic reaction provides an intracellular de novo source of dTMP, an essential precursor for DNA biosynthesis.
  Evidence for the pathway: by sequence model

Pathway: dTTP biosynthesis (pyrimidine metabolism) in Pseudomonas aeruginosa (strain ATCC 15692 / DSM 22644 / CIP 104116 / JCM 14847 / LMG 12228 / 1C / PRS 101 / PAO1).
